Pathway figure: STAT6 signaling pathway controls germinal center responses promoted after antigen targeting to conventional type 2 dendritic cells
Paper: STAT6 signaling pathway controls germinal center responses promoted after antigen targeting to conventional type 2 dendritic cells. Fernando Bandeira Sulczewski, et al. Curr Res Immunol. 2021;2:120-131. PMC9040147, GA1

Caption: Figure
